One subsystem of Richards2016 - Genome-scale metabolic reconstruction of Methanococcus maripaludis (iMR539) (BioModels BIOMD0000001099), a genome-scale metabolic model of Methanococcus maripaludis: 1 reaction and 2 genes.

reaction | equation | compartment | EC | gene rule | PMID
pyruvate:thiamin diphosphate acetaldehydetransferase | H+ + Pyruvate + TPP => CO2 + 2-Hydroxyethyl-ThPP | cytosol | 1.2.4.1, 2.2.1.6, 4.1.1.1 | MMP0651 and MMP0650 | -

Genes: MMP0651, MMP0650

Subsystem: Methionine Degradation